Candidate Homo sapiens genes, from OCR of the figure and alias matching: ATF2, TPR, CHD1, REL

Caption: Proposed model of ATF2 regulation of Ha-Ras signaling. (A) Activation of Ras-Raf-MEK-ERK signaling by v-Rel. The expression of v-Rel in fibroblast and lymphoid cells results in the induction of Ha-Ras activity. Activated Ha-Ras leads to the phosphorylation and activation of c-Raf (serine 338) and subsequent activation of MEK1/2 and ERK. The activation of ERK by this signaling cascade leads to the altered expression of a variety of genes. (B) ATF2 blocks Ha-Ras activation by v-Rel. The ectopic expression of ATF2 with v-Rel blocks v-Rel-mediated activation of Ha-Ras and the downstream Raf-MEK-ERK pathway. (C) The ectopic expression of ATF2 alone in DT40 cells has multiple effects on Ha-Ras signaling. Ectopically expressed ATF2 is phosphorylated and activated by p38MAPK resulting in the induction of Ha-Ras activity. However, the activation of the downstream Raf-MEK-ERK pathway is blocked by phosphorylation of c-Raf at serine 259, which likely allows for binding of the inhibitory protein 14-3-3.
Paper: Characterization of ATF2 in Rel/NFκB oncogenesis reveals its role in the regulation of Ras signaling. Andrew S Liss, et al. Small GTPases. 2011 Mar-Apr;2(2):89-94. PMC3136910, F2
Pathway figure: Proposed model of ATF2 regulation of Ha-Ras signaling
